Class: protein

Ligands:
- AH10-7 (binding; human; PMID 29576533)

Target: CD1d molecule
Family: CD molecules
Genes: human CD1D; mouse Cd1d1|Cd1d2; rat Cd1d1